Enzyme: Deleted entry
EC 3.6.1.3
Class: Hydrolases > Acting on acid anhydrides > In phosphorus-containing anhydrides

Comment
- Deleted entry: adenosinetriphosphatase. Enzymes previously listed under this number are now listed separately under EC 5.6 and EC 7.

History
- EC 3.6.1.3 created 1961 (EC 3.6.1.4 created 1961, incorporated 1965), deleted 2020
